ADH1A homodimer
Homo sapiens, CORUM

ADH1A belongs to class I ADH isoenzymes which are all expressed primarily in the liver. The zinc-dependent medium chain alcohol dehydrogenases are cytosolic, dimeric isoenzymes that catalyze the NAD-(H)-dependent, reversible oxidation of alcohols to their corresponding aldehydes or ketones. The complex has also been purified and investigated in PMID: 6342668.

Functions: alcohol dehydrogenase (NAD+) activity
Drugs: Using kinetic studies, it was shown that fomepizole (4-methylpyrazole) inhibits the activity of the ADH1A complex (PMID: 21167143).
Cell line: in vitro
Purification: x-ray crystallography
Reference: PMID 15449945

Subunits (1):
- ADH1A (alcohol dehydrogenase 1A (class I), alpha polypeptide): Alcohol dehydrogenase 1A
